Relations of Homo sapiens RPL23P8 in Comparative Toxicogenomics Database, through Pathway Commons

RPL23P8 is affected by 17beta-estradiol [PMID 23019147]; N-methyl-4-phenylpyridinium [PMID 24810058]; cisplatin [PMID 27392435].